Curated chemical-gene interactions, Comparative Toxicogenomics Database
Organism: Oryctolagus cuniculus

Effects on cell and tissue processes:
- the compound inhibits the reaction [Acetylcholine results in increased positive regulation of vasoconstriction], in Umbilical Veins (PMID 27421582)

Compound: Atropine (MeSH D001285)
